Organism: Mus musculus

Receptors in cell-cell communication lists:
1. Lag3 (Lymphocyte activation gene 3 protein): listed by ConnectomeDB2025, LIANA mouse consensus; PMID 27708076
2. Aplp1 (Amyloid beta precursor like protein 1): listed by ConnectomeDB2025; PMID 38821932

Ligand: Snca
Protein name: Alpha-synuclein